MNXR130648: galactose oxidase

Reaction: Unknown + H2O2 = stachyose + O2
Not balanced or not checked.
Compounds:
- Unknown (MNXM1104963; sabiorkM:7)
- H2O2 (MNXM732620; chebi:16240), H2O2, charge 0, SMILES [H]OO[H]
- stachyose (MNXM729340; chebi:17164), C24H42O21, charge 0, SMILES OC[C@H]1O[C@H](OC[C@H]2O[C@H](OC[C@H]3O[C@H](O[C@]4(CO)O[C@H](CO)[C@@H](O)[C@@H]4O)[C@H](O)[C@@H](O)[C@@H]3O)[C@H](O)[C@@H](O)[C@H]2O)[C@H](O)[C@@H](O)[C@H]1O
- O2 (MNXM735438; chebi:15379), O2, charge 0, SMILES O=O
EC numbers: 1.1.3.9 (galactose oxidase)

The same reaction in each source database:
- SABIO-RK 11615: O2 + Stachyose = Unknown + H2O2
